TOPORS: innate immunity interactions
Curated in InnateDB. Organism: Homo sapiens.

- TOPORS physically interacts with Mx1 (physical interaction; Mx1 as enzyme). two hybrid, PMID 11716541